RSK1/2
Signalling relations curated in SPIKE. Organism: Homo sapiens.

- Family with members: RPS6KA1, RPS6KA3
- Upstream: ERK activates (+) RSK1/2 by phosphorylation, acting on RPS6KA1 [Zhao 1996, PMID 8939914] [Dalby 1998, PMID 9430688] [Grove 1993, PMID 7688567] [Smith 1999, PMID 9915826]
- Downstream: RSK1/2 activates (+) RPTOR by phosphorylation [Carri?re 2008, PMID 18722121]
- Downstream: RSK1/2 inhibits (-) DAPK1 by phosphorylation [Anjum 2005, PMID 16213824]
- Downstream: RSK1/2 inhibits (-) TSC2 by phosphorylation [Roux 2004, PMID 15342917]